Type: chemical
Organism: Homo sapiens

Targets:
- [this chemical] down-regulates the activity of HRH1 by chemical inhibition. PMID 18446005, PMID 21381763
- [this chemical] down-regulates the activity of HRH3 by chemical inhibition. PMID 21381763

Regulator: azelastine
Identifier: CHEBI:2950